EC 3.4.22.39: adenain (BRENDA)
Reaction: Cleaves proteins of the adenovirus and its host cell at two consensus sites: -Yaa-Xaa-Gly-Gly-/-Xaa- and -Yaa-Xaa-Gly-Xaa-/-Gly- (in which Yaa is Met, Ile or Leu, and Xaa is any amino acid)
Class: Hydrolases > Acting on peptide bonds (peptidases) > Cysteine endopeptidases
Synonyms: Ad L3 23K proteinase, adenain 5, adenain 8, adenoviral protease, adenovirus endopeptidase, adenovirus proteinase, adenovirus type 2 protease, AVP, AVP5, AVP8, cysteine endopeptidase, cysteine endoprotease, cysteine peptidase, cysteine protease, cysteine proteinase, Endoprotease, L-cysteine proteinase, L3, L3/p23, Late L3 23 kDa protein, mercapto proteinase, oryzain, p23, papain-like cysteine protease, sulfhydryl esterase, sulfhydryl protease, sulfhydryl proteinase, thiol endopeptidase, thiol endoproteinase, thiol protease, thiol proteinase, thioprotease, trigger peptidase

Protein:
- unidentified adenovirus, Human adenovirus sp. [Weber 1998, Webster 1989, Greber 1996, Ding 1996, Diouri 1995, Webster 1993b, Mangel 1996, Diouri 1996, Cabrita 1997, Webster 1994, Grierson 1994, Mangel 1993, McGrath 1996, Baniecki 2002, Baniecki 2001, McGrath 2001, McGrath 2003, Cao 2003, McGrath 2002, Bajpayee 2005, Honkavuori 2004, Grosche 2015, Graziano 2013a, Graziano 2013b, Blainey 2013]
- serotype 12; type 2; unidentified adenovirus [Anderson 1993]
- type 2; unidentified adenovirus [Webster 1993a, Bhatti 1979a, Bhatti 1979b, Tihanyi 1993, Balakirev 2002]
- L3 (P03252); Human adenovirus sp. [Baniecki 2013]

Reaction and mechanism:
- Cleaves proteins of the adenovirus and its host cell at two consensus sites: -Yaa-Xaa-Gly-Gly-/-Xaa- and -Yaa-Xaa-Gly-Xaa-/-Gly- (in which Yaa is Met, Ile or Leu, and Xaa is any amino acid) (consensus sequences); unidentified adenovirus [Weber 1998, Webster 1989, Ding 1996, Diouri 1996, Webster 1994]
- Cleaves proteins of the adenovirus and its host cell at two consensus sites: -Yaa-Xaa-Gly-Gly-/-Xaa- and -Yaa-Xaa-Gly-Xaa-/-Gly- (in which Yaa is Met, Ile or Leu, and Xaa is any amino acid) (mechanism); unidentified adenovirus [Grierson 1994]
- Cleaves proteins of the adenovirus and its host cell at two consensus sites: -Yaa-Xaa-Gly-Gly-/-Xaa- and -Yaa-Xaa-Gly-Xaa-/-Gly- (in which Yaa is Met, Ile or Leu, and Xaa is any amino acid) (the GXG consensus site is cleaved more rapidly than the GGX site); unidentified adenovirus [Diouri 1996]

Natural substrates and products:
- required for the synthesis of infectious virus and is a target for antiviral therapy; unidentified adenovirus [Baniecki 2002]
- the enzyme can function as deubiquitinating enzyme in vitro and in vivo. The protein deubiquitination can be as efficient as proteolytic processing of viral proteins; unidentified adenovirus [Balakirev 2002]
- core polypeptide pVI + H2O -> ?; Human adenovirus sp. [Graziano 2013a, Graziano 2013b, Baniecki 2013]
- core polypeptide pVI + H2O -> pVIc + ? (the enzyme cleaves DNA-bound pVI twice, once at its N terminus and then at its C terminus. Cleavage at the C terminus liberates pVIc, the 11-amino acid peptide cofactor); Human adenovirus sp. [Blainey 2013]
- preterminal proteins -> ? (pVI, pVII, pVIII, IIIa, 11K); unidentified adenovirus [Weber 1998, Webster 1989]

Substrates and products:
- (Ile-Arg-Gly-Gly-NH)2-rhodamine -> ?; unidentified adenovirus [McGrath 1996]
- (Leu-Arg-Gly-Gly)2-rhodamine + H2O -> ?; unidentified adenovirus [Bajpayee 2005]
- (Leu-Arg-Gly-Gly-NH)2-rhodamine + H2O -> ?; Human adenovirus sp. [Baniecki 2001, McGrath 2001, McGrath 2003, Graziano 2013b]
- (N-carbobenzyloxy-Met-Arg-Gly-Gly-NH)2-rhodamine -> ?; unidentified adenovirus [McGrath 1996]
- (N-carbobenzyloxy-Nle-Arg-Gly-Gly-NH)2-rhodamine -> ?; unidentified adenovirus [McGrath 1996]
- (Nle-Arg-Gly-Gly-NH)2-rhodamine -> ?; unidentified adenovirus [McGrath 1996]
- actin -> 36 kD protein; unidentified adenovirus [Tihanyi 1993]
- core polypeptide PVII -> polypeptide VII; unidentified adenovirus [Bhatti 1979a, Bhatti 1979b, Tihanyi 1993]
- epsilon-N-5-carboxytetramethylrhodamine-Arg lucifer yellow CH hydrazone -> ?; unidentified adenovirus [Diouri 1995]
- Fibrin + H2O -> ?; unidentified adenovirus [Tihanyi 1993]
- Leu-Ser-Gly-Gly-Ala-Phe-Ser-Trp -> Leu-Ser-Gly-Gly + Ala-Phe-Ser-Trp; unidentified adenovirus [Webster 1994]
- Ly-AnLRGA-GFSWK-ctmr-R -> ?; unidentified adenovirus [Diouri 1996]
- Ly-AnLRGG-AFSWK-ctmr-R -> ?; unidentified adenovirus [Diouri 1996]
- Met-Glu-Gly-Gly-Ala-Lys-Lys -> ?; unidentified adenovirus [Webster 1989]
- Met-Phe-Gly-Gly-Ala-Lys-Lys-Arg -> ?; unidentified adenovirus [Webster 1989]
- Met-Ser-Gly-Gly-Ala-Phe-Ser-Trp -> ?; unidentified adenovirus [Webster 1989, Webster 1993b]
- N-acetyl-WLRGGARC(PT14)-NH2 + H2O -> N-acetyl-WLRGG + ARC(PT14)-NH2; Human adenovirus sp. [Grosche 2015]
- ovalbumin -> 37 kD protein; unidentified adenovirus [Tihanyi 1993]
- pVI -> protein VI; unidentified adenovirus [Tihanyi 1993]
- rhodamine 1,10-bis-(L-leucyl-L-arginylglycylglycine amide) tetrahydrochloride -> ?; unidentified adenovirus [Diouri 1995, Mangel 1996, McGrath 1996]

Activators (+):
- cysteine (activation); unidentified adenovirus [Webster 1993b, Mangel 1996]
- DNA (DNA binding of pVI is the first step in the activation of adenovirus proteinase. The relative kcat/Km is enhanced 110fold in the presence of DNA. When pVIc and DNA are bound to the enzyme, the kcat/Km increases synergistically by 16000fold); Human adenovirus sp. [Graziano 2013a]
- DNA (the enzyme is partially activated by being bound to viral DNA); Human adenovirus sp. [Graziano 2013b, Blainey 2013]
- DNA (viral DNA); Human adenovirus sp. [Baniecki 2013]
- DTT (activation); unidentified adenovirus [Webster 1993b, Webster 1994, McGrath 1996]
- EDTA (stimulation); unidentified adenovirus [Mangel 1996]
- GVQSLKRRRCF (pVI-CT, disulfide-linked); unidentified adenovirus [Cabrita 1997, Webster 1994]
- GVQSLKRRRCF (pVIc); unidentified adenovirus [Mangel 1996]
- GVQSLKRRRCF (required); unidentified adenovirus [Webster 1993b, Mangel 1996, Cabrita 1997, Webster 1994]
- GVQSLKRRRCF required; unidentified adenovirus [Mangel 1993]
- peptide VIc (an 11-amino acid peptide (GVQSLKRRRCF) originating from the C terminus of the precursor protein pVI); Human adenovirus sp. [Graziano 2013b]
- polyE (interaction of enzyme-virion precursor protein pVI with polymers of glutamic acid leads to increase in substrate hydrolysis); unidentified adenovirus [Bajpayee 2005]
- pVIc (11-amino acid peptide from the C terminus of adenovirus precursor protein pVI with sequence GVQSLKRRRCF); Human adenovirus sp. [Baniecki 2013]
- pVIc (11-amino acid residue peptide from the C-terminus of adenovirus precursor protein and the viral DNA is required as cofactor); Human adenovirus sp. [McGrath 2003]
- pVIc (enzyme is stimulated by the 11-amino acid residue peptide from the C-terminus of adenovirus precursor protein. In virus particles the enzyme is linked to pVIc via a disulfide bond); unidentified adenovirus [McGrath 2002]
- pVIc (the C terminus of pVI (GVQSLKRRRCF) activates the adenovirus proteinase. The relative kcat/Km is enhanced 1130fold in the presence of pVIc. When pVIc and DNA are bound to the enzyme, the kcat/Km increases synergistically by 16000fold); Human adenovirus sp. [Graziano 2013a]
- pVIc (the enzyme can be activated by pVIc (GVQSLKRRRCF) to form the enzyme-pVIc complex in the core of the immature virion); Human adenovirus sp. [Blainey 2013]
- pVIc (the enzyme requires two cofactors for maximal activity,the 11-amino acid residue peptide from the C-terminus of adenovirus precursor protein and the viral DNA); Human adenovirus sp. [McGrath 2001]
- pVIc (the enzyme requires two cofactors for maximal activity,the 11-amino acid residue peptide from the C-terminus of adenovirus precursor protein and the viral DNA. Influence of mutant pVIcs on Km-value and turnover number with (Leu-Arg-Gly-Gly-NH)2-rhodamine as substrate); Human adenovirus sp. [Baniecki 2001]
- viral DNA; unidentified adenovirus [Bajpayee 2005]
- viral DNA (not required in vitro); unidentified adenovirus [Webster 1994]
- viral DNA (required); unidentified adenovirus [Mangel 1996]
- viral DNA (the enzyme requires two cofactors for maximal activity, the 11-amino acid residue peptide from the C-terminus of adenovirus precursor protein and the viral DNA); Human adenovirus sp. [McGrath 2001]
- viral DNA required; unidentified adenovirus [Mangel 1993]
- virion precursor protein pVI (11 acid peptide); unidentified adenovirus [Bajpayee 2005]
- virion precursor protein pVI (11 acid peptide. Conserved basic motif KRRR of peptide is less important than the N- or C-terminal regions of peptide in formation of the enzyme-peptide heterodimer and in the activity of the complex. Motif acts as nuclear localization signal); unidentified adenovirus [Honkavuori 2004]

Inhibitors (-):
- (2S)-2-(3,5-dichlorophenyl)-N-[(3S)-1-[2-[(2-[[(2E)-3-(methylsulfonyl)prop-2-en-1-yl]amino]-2-oxoethyl)amino]-2-oxoethyl]-2-oxopyrrolidin-3-yl]butanamide; Human adenovirus sp. [Grosche 2015]
- 2,2'-(hydroxynitrosohydrazono)bis-ethaneamine (NO generated from 2,2'-(hydroxynitrosohydrazono)bis-ethaneamine inhibits); unidentified adenovirus [Cao 2003]
- 3-[2-(3,5-dichlorophenyl)-2-methylpropanoyl]-4-methoxy-N-(2-[[(2E)-3-(methylsulfonyl)prop-2-en-1-yl]amino]-2-oxoethyl)benzamide; Human adenovirus sp. [Grosche 2015]
- 4,4-dithiodipyridine; unidentified adenovirus [Webster 1993a, Tihanyi 1993, McGrath 1996]
- Cu2+; unidentified adenovirus [Webster 1993a]
- Fe2+; unidentified adenovirus [Webster 1993a]
- glutamic acid (inhibition by displacement of viral DNA from complexes with enzyme); unidentified adenovirus [Bajpayee 2005]
- iodacetate; unidentified adenovirus [Webster 1993a, Tihanyi 1993, McGrath 1996]
- L-trans-epoxy-succinyl-leucylamido-(4-guanidino)-butane; unidentified adenovirus [Tihanyi 1993]
- L-trans-epoxy-succinyl-leucylamido-(4-guanidino)-butane-tyrosine; unidentified adenovirus [Tihanyi 1993]
- N-(2-[[(2-cyanopyrimidin-4-yl)methyl]amino]-2-oxoethyl)-3-[2-(3,5-dichlorophenyl)-2-methylpropanoyl]-4-[(dimethylamino)oxy]benzamide; Human adenovirus sp. [Grosche 2015]
- N-(2-[[(2-cyanopyrimidin-4-yl)methyl]amino]-2-oxoethyl)-3-[2-(3,5-dichlorophenyl)-2-methylpropanoyl]-4-methoxybenzamide; Human adenovirus sp. [Grosche 2015]
- N-[(2S)-2-(3,5-dichlorophenyl)-2-(ethylamino)acetyl]-3-methyl-L-valylglycyl-N-[(2E)-3-(methylsulfonyl)prop-2-en-1-yl]glycinamide; Human adenovirus sp. [Grosche 2015]
- N-[(2S)-2-(3-chlorophenyl)-2-[(methylsulfonyl)amino]acetyl]-L-phenylalanyl-N-(cyanomethyl)glycinamide; Human adenovirus sp. [Grosche 2015]
- N-[(3,5-dichlorophenyl)acetyl]-3-methyl-L-valylglycyl-N-[(2E)-3-(methylsulfonyl)prop-2-en-1-yl]glycinamide; Human adenovirus sp. [Grosche 2015]
- N-[2-[(cyanomethyl)amino]-2-oxoethyl]-3-[(3,5-dichlorophenyl)acetyl]-4-methoxybenzamide; Human adenovirus sp. [Grosche 2015]
- N-[2-[(cyanomethyl)amino]-2-oxoethyl]-3-[2-(3,5-dichlorophenyl)-2-methylpropanoyl]-4-[(dimethylamino)oxy]benzamide; Human adenovirus sp. [Grosche 2015]
- N-[2-[(cyanomethyl)amino]-2-oxoethyl]-3-[2-(3,5-dichlorophenyl)-2-methylpropanoyl]-4-methoxybenzamide; Human adenovirus sp. [Grosche 2015]
- N-[2-[(cyanomethyl)amino]-2-oxoethyl]-3-[2-(3,5-dichlorophenyl)propanoyl]-4-methoxybenzamide; Human adenovirus sp. [Grosche 2015]
- N-[4-[1-(3-aminopropyl)-2-hydroxy-2-nitrosohydrazino]butyl]-1,3-propanediamine (NO generated from N-[4-[1-(3-aminopropyl)-2-hydroxy-2-nitrosohydrazino]butyl]-1,3-propanediamine inhibits the enzyme); unidentified adenovirus [Cao 2003]
- NaCl (inhibition by displacement of viral DNA from complexes with enzyme); unidentified adenovirus [Bajpayee 2005]
- Ni2+; unidentified adenovirus [Webster 1993a]
- NO (inhibits adenovirus replication by targeting the adenovirus proteinase, inhibition is reversible with dithiothreitol); unidentified adenovirus [Cao 2003]
- p-chloromercuribenzoate; unidentified adenovirus [Webster 1993a, Tihanyi 1993]
- Phenylmethylsulfonylfluoride; unidentified adenovirus [Bhatti 1979a, Bhatti 1979b, McGrath 1996]
- Soybean trypsin inhibitor; unidentified adenovirus [McGrath 1996]
- tosyl-lysinechloromethyl ketone; unidentified adenovirus [Webster 1993a, Bhatti 1979a]
- tosylamide phenylethylchloromethyl ketone; unidentified adenovirus [Webster 1993a, Bhatti 1979a, Bhatti 1979b, McGrath 1996]
- Zn2+; unidentified adenovirus [Webster 1993a, Anderson 1993]

Ki:
- 0.00023 mM for glutamic acid (37°C, pH 8.0); unidentified adenovirus [Bajpayee 2005]
- 0.000329 mM for NaCl (37°C, pH 8.0); unidentified adenovirus [Bajpayee 2005]
- 0.47 mM for NO; unidentified adenovirus [Cao 2003]

IC50:
- 0.0000001 mM for N-(2-[[(2-cyanopyrimidin-4-yl)methyl]amino]-2-oxoethyl)-3-[2-(3,5-dichlorophenyl)-2-methylpropanoyl]-4-[(dimethylamino)oxy]benzamide (isoform AVP5, pH and temperature not specified in the publication); Human adenovirus sp. [Grosche 2015]
- 0.0000001 mM for N-(2-[[(2-cyanopyrimidin-4-yl)methyl]amino]-2-oxoethyl)-3-[2-(3,5-dichlorophenyl)-2-methylpropanoyl]-4-[(dimethylamino)oxy]benzamide (isoform AVP8, pH and temperature not specified in the publication); Human adenovirus sp. [Grosche 2015]
- 0.0000002 mM for N-(2-[[(2-cyanopyrimidin-4-yl)methyl]amino]-2-oxoethyl)-3-[2-(3,5-dichlorophenyl)-2-methylpropanoyl]-4-methoxybenzamide (isoform AVP5, pH and temperature not specified in the publication); Human adenovirus sp. [Grosche 2015]
- 0.0000006 mM for N-(2-[[(2-cyanopyrimidin-4-yl)methyl]amino]-2-oxoethyl)-3-[2-(3,5-dichlorophenyl)-2-methylpropanoyl]-4-methoxybenzamide (isoform AVP8, pH and temperature not specified in the publication); Human adenovirus sp. [Grosche 2015]
- 0.000001 mM for 3-[2-(3,5-dichlorophenyl)-2-methylpropanoyl]-4-methoxy-N-(2-[[(2E)-3-(methylsulfonyl)prop-2-en-1-yl]amino]-2-oxoethyl)benzamide (isoform AVP5, pH and temperature not specified in the publication); Human adenovirus sp. [Grosche 2015]
- 0.000001 mM for 3-[2-(3,5-dichlorophenyl)-2-methylpropanoyl]-4-methoxy-N-(2-[[(2E)-3-(methylsulfonyl)prop-2-en-1-yl]amino]-2-oxoethyl)benzamide (isoform AVP8, pH and temperature not specified in the publication); Human adenovirus sp. [Grosche 2015]
- 0.000001 mM for N-[(2S)-2-(3,5-dichlorophenyl)-2-(ethylamino)acetyl]-3-methyl-L-valylglycyl-N-[(2E)-3-(methylsulfonyl)prop-2-en-1-yl]glycinamide (IC50 below 0.000001 mM, isoform AVP8, pH and temperature not specified in the publication); Human adenovirus sp. [Grosche 2015]
- 0.000002 mM for (2S)-2-(3,5-dichlorophenyl)-N-[(3S)-1-[2-[(2-[[(2E)-3-(methylsulfonyl)prop-2-en-1-yl]amino]-2-oxoethyl)amino]-2-oxoethyl]-2-oxopyrrolidin-3-yl]butanamide (isoform AVP5, pH and temperature not specified in the publication); Human adenovirus sp. [Grosche 2015]
- 0.000004 mM for (2S)-2-(3,5-dichlorophenyl)-N-[(3S)-1-[2-[(2-[[(2E)-3-(methylsulfonyl)prop-2-en-1-yl]amino]-2-oxoethyl)amino]-2-oxoethyl]-2-oxopyrrolidin-3-yl]butanamide (isoform AVP8, pH and temperature not specified in the publication); Human adenovirus sp. [Grosche 2015]
- 0.000007 mM for N-[2-[(cyanomethyl)amino]-2-oxoethyl]-3-[2-(3,5-dichlorophenyl)-2-methylpropanoyl]-4-[(dimethylamino)oxy]benzamide (isoform AVP5, pH and temperature not specified in the publication); Human adenovirus sp. [Grosche 2015]
- 0.00001 mM for N-[(3,5-dichlorophenyl)acetyl]-3-methyl-L-valylglycyl-N-[(2E)-3-(methylsulfonyl)prop-2-en-1-yl]glycinamide (isoform AVP5, pH and temperature not specified in the publication); Human adenovirus sp. [Grosche 2015]
- 0.00001 mM for N-[(3,5-dichlorophenyl)acetyl]-3-methyl-L-valylglycyl-N-[(2E)-3-(methylsulfonyl)prop-2-en-1-yl]glycinamide (isoform AVP8, pH and temperature not specified in the publication); Human adenovirus sp. [Grosche 2015]
- 0.00001 mM for N-[2-[(cyanomethyl)amino]-2-oxoethyl]-3-[2-(3,5-dichlorophenyl)-2-methylpropanoyl]-4-[(dimethylamino)oxy]benzamide (isoform AVP8, pH and temperature not specified in the publication); Human adenovirus sp. [Grosche 2015]
- 0.00003 mM for N-[2-[(cyanomethyl)amino]-2-oxoethyl]-3-[2-(3,5-dichlorophenyl)-2-methylpropanoyl]-4-methoxybenzamide (isoform AVP5, pH and temperature not specified in the publication); Human adenovirus sp. [Grosche 2015]
- 0.00004 mM for N-[2-[(cyanomethyl)amino]-2-oxoethyl]-3-[2-(3,5-dichlorophenyl)-2-methylpropanoyl]-4-methoxybenzamide (isoform AVP8, pH and temperature not specified in the publication); Human adenovirus sp. [Grosche 2015]
- 0.00031 mM for N-[2-[(cyanomethyl)amino]-2-oxoethyl]-3-[2-(3,5-dichlorophenyl)propanoyl]-4-methoxybenzamide (isoform AVP5, pH and temperature not specified in the publication); Human adenovirus sp. [Grosche 2015]
- 0.00095 mM for N-[2-[(cyanomethyl)amino]-2-oxoethyl]-3-[2-(3,5-dichlorophenyl)propanoyl]-4-methoxybenzamide (isoform AVP8, pH and temperature not specified in the publication); Human adenovirus sp. [Grosche 2015]
- 0.0011 mM for N-[2-[(cyanomethyl)amino]-2-oxoethyl]-3-[(3,5-dichlorophenyl)acetyl]-4-methoxybenzamide (isoform AVP5, pH and temperature not specified in the publication); Human adenovirus sp. [Grosche 2015]
- 0.00274 mM for N-[2-[(cyanomethyl)amino]-2-oxoethyl]-3-[(3,5-dichlorophenyl)acetyl]-4-methoxybenzamide (isoform AVP8, pH and temperature not specified in the publication); Human adenovirus sp. [Grosche 2015]

KM:
- 0.000758 mM for (N-carbobenzyloxy-Nle-Arg-Gly-Gly-NH)2-rhodamine; unidentified adenovirus [McGrath 1996]
- 0.0014 mM for rhodamine 110,bis-(L-leucyl-L-arginylglycylglycine amide),tetrahydrochloride; unidentified adenovirus [McGrath 1996]
- 0.00183 mM for rhodamine 110,bis-(L-leucyl-L-arginylglycylglycine amide),tetrahydrochloride; unidentified adenovirus [Mangel 1996]
- 0.0024 mM for (Nle-Arg-Gly-Gly-NH)2-rhodamine; unidentified adenovirus [McGrath 1996]
- 0.0034 mM for (Leu-Arg-Gly-Gly-NH)2-rhodamine (pH 8.0, 25°C, activation by viral DNA and the 11-amino acid residue peptide from the C-terminus of adenovirus precursor protein and the viral DNA); Human adenovirus sp. [McGrath 2001]
- 0.00474 mM for (N-carbobenzyloxy-Met-Arg-Gly-Gly-NH)2-rhodamine; unidentified adenovirus [McGrath 1996]
- 0.005 mM for rhodamine 110,bis-(L-leucyl-L-arginylglycylglycine amide),tetrahydrochloride; unidentified adenovirus [Diouri 1995]
- 0.00517 mM for (Ile-Arg-Gly-Gly-NH)2-rhodamine; unidentified adenovirus [McGrath 1996]
- 0.0092 mM for (Leu-Arg-Gly-Gly-NH)2-rhodamine (pH 8.0, 25°C, activation by viral DNA); Human adenovirus sp. [McGrath 2001]
- 0.0099 mM for (Leu-Arg-Gly-Gly-NH)2-rhodamine (pH 8.0, 25°C, activation by the the 11-amino acid residue peptide from the C-terminus of adenovirus precursor protein and the viral DNA); Human adenovirus sp. [McGrath 2001]
- 0.0948 mM for (Leu-Arg-Gly-Gly-NH)2-rhodamine (pH 8.0, 25°C, in absence of any cofactor); Human adenovirus sp. [McGrath 2001]
- for 2-[5-Amino-2-(4-fluoro-phenyl)-6-oxo-6H-pyrimidin-1-yl]-N-(1-benzyl-2-oxo-2-thiazol-2-yl-ethyl)-acetamide (influence of mutant pVIcs on Km-value with (Leu-Arg-Gly-Gly-NH)2-rhodamine as substrate); Human adenovirus sp. [Baniecki 2001]

kcat:
- influence of mutant pVIcs on turnover number with (Leu-Arg-Gly-Gly-NH)2-rhodamine as substrate; Human adenovirus sp. [Baniecki 2001]
- 0.0023 s-1 for (Leu-Arg-Gly-Gly-NH)2-rhodamine (pH 8.0, 25°C, in absence of any cofactor); Human adenovirus sp. [McGrath 2001]
- 0.0248 s-1 for (Leu-Arg-Gly-Gly-NH)2-rhodamine (pH 8.0, 25°C, activation by viral DNA); Human adenovirus sp. [McGrath 2001]
- 0.271 s-1 for (Leu-Arg-Gly-Gly-NH)2-rhodamine (pH 8.0, 25°C, activation by the the 11-amino acid residue peptide from the C-terminus of adenovirus precursor protein and the viral DNA); Human adenovirus sp. [McGrath 2001]
- 2.78 s-1 for (Leu-Arg-Gly-Gly-NH)2-rhodamine (pH 8.0, 25°C, activation by viral DNA and the 11-amino acid residue peptide from the C-terminus of adenovirus precursor protein and the viral DNA); Human adenovirus sp. [McGrath 2001]
- 3-6 s-1 for (Leu-Arg-Gly-Gly-NH)2-rhodamine (pH 8.0, 25°C, activation by viral DNA and the 11-amino acid residue peptide from the C-terminus of adenovirus precursor protein and the viral DNA); Human adenovirus sp. [McGrath 2001]
- for 2-[5-Amino-2-(4-fluoro-phenyl)-6-oxo-6H-pyrimidin-1-yl]-N-(1-benzyl-2-oxo-2-thiazol-2-yl-ethyl)-acetamide (influence of mutant pVIcs on turnover number with (Leu-Arg-Gly-Gly-NH)2-rhodamine as substrate); Human adenovirus sp. [Baniecki 2001]

Specific activity:
- 48.9 µmol/min/mg; unidentified adenovirus [Mangel 1996]

Localisation:
- membrane (bound to); unidentified adenovirus [Bhatti 1979a]
- virion; unidentified adenovirus [Bhatti 1979b]

Source tissue:
- HeLa cell infected with adenovirus type 2; unidentified adenovirus [Balakirev 2002]

Variants:
- C122A (inactive); Human adenovirus sp. [Graziano 2013b]

Subunits:
- x * 23000, SDS-PAGE; Human adenovirus sp. [Graziano 2013a]
- x * 23100, calculated from amino acid sequence; Human adenovirus sp. [Blainey 2013]
- monomer (1 * 20000, SDS-PAGE, gel filtration); unidentified adenovirus [Webster 1993a]
- monomer (1 * 25500, SDS-PAGE, gel filtration); unidentified adenovirus [Tihanyi 1993]

Molecular weight:
- 20000 Da (gel filtration, SDS-PAGE); unidentified adenovirus [Webster 1993a]
- 23000 Da (x * 23000, SDS-PAGE); Human adenovirus sp. [Graziano 2013a]
- 23100 Da (x * 23100, calculated from amino acid sequence); Human adenovirus sp. [Blainey 2013]
- 25500 Da; unidentified adenovirus [Tihanyi 1993]
- 25500 Da (gel filtration, SDS-PAGE); unidentified adenovirus [Webster 1993a]

pH optimum:
- 6.5-7; unidentified adenovirus [Bhatti 1979a]

pH range:
- 5-9; unidentified adenovirus [Bhatti 1979a]

Crystal structure:
- hanging-drop vapour-diffusion technique; unidentified adenovirus [Baniecki 2002]
- in complex with pVIc, microseeding vapor diffusion method; Human adenovirus sp. [Baniecki 2013]
- structure at 1.6-A resolution of the human adenovirus proteinase in a covalent complex with its 11-amino-acid peptide cofactor; Human adenovirus sp. [McGrath 2003]

Cloning:
- expressed in Escherichia coli; Human adenovirus sp. [Baniecki 2013, Blainey 2013]
- expression in Escherichia coli; unidentified adenovirus [Anderson 1993, Mangel 1996, Diouri 1996, Cabrita 1997, Tihanyi 1993]
- expression in Sf9/baculovirus cells; unidentified adenovirus [Webster 1993b, Webster 1994]
- glutathione S-transferase-fusion protein expressed in Escherichia coli; unidentified adenovirus [Webster 1993a]

Purification:
- expressed in Escherichia coli; unidentified adenovirus [Anderson 1993, Mangel 1996, Tihanyi 1993]
- expressed in Sf9/baculovirus cells; unidentified adenovirus [Webster 1993b]

Application:
- medicine (NO may be a useful antiadenovirus agent, inhibits adenovirus replication by targeting the adenovirus proteinase. Treatment of infectious virus by 2,2'-(hydroxynitrosohydrazono)bis-ethaneamine dramatically decreases viral infectivity); unidentified adenovirus [Cao 2003]
- medicine (required for the synthesis of infectious virus and is a target for antiviral therapy); unidentified adenovirus [Baniecki 2002]

Names used:
- Ad L3 23K proteinase; unidentified adenovirus [Balakirev 2002]
- adenain 5; Human adenovirus sp. [Grosche 2015]
- adenain 8; Human adenovirus sp. [Grosche 2015]
- adenoviral protease; Human adenovirus sp. [Grosche 2015]
- adenovirus proteinase; Human adenovirus sp. [Graziano 2013a, Baniecki 2013, Blainey 2013]
- AVP; unidentified adenovirus, Human adenovirus sp. [Baniecki 2002, Balakirev 2002, Graziano 2013a, Graziano 2013b, Blainey 2013]
- AVP5; Human adenovirus sp. [Grosche 2015]
- AVP8; Human adenovirus sp. [Grosche 2015]

Organism:
- type 2; unidentified adenovirus [Greber 1996, Mangel 1993]

References:
[Weber 1998] Weber, J.M. The active adenovirus protease is the intact L3 23K protein (1998), Handbook of proteolytic enzymes (Barrett, A. J. , Rawlings, N. D. , Woessner, J. F. , eds. ) Academic Press, , 741-743.
[Webster 1993a] Webster, A.; Kemp, G. Characterization of the adenovirus proteinase: substrate specificity (1993), J. Gen. Virol., 74, 1415-1420.
[Webster 1989] Webster, A.; Russel, S.; Talbot, P.; Russel, W.C.; Kemp, G.D. The role of the adenovirus protease on virus entry into cells (1989), J. Gen. Virol., 70, 3225-3234.
[Greber 1996] Greber, U.F.; Webster, P.; Weber, J.; Helenius, A. Expression and purification of the adenovirus proteinase polypeptide and of a synthetic proteinase substrate (1996), EMBO J., 15, 1766-1777.
[Anderson 1993] Anderson, C.W. Crystal structure of the human adenovirus proteinase with its 11 amino acid cofactor (1993), Protein Expr. Purif., 4, 8-15.
[Ding 1996] Ding, J.; McGrath, W.J.; Sweet, R.M.; Mangel, W.F. Crystal structure of the human adenovirus proteinase with its 11 amino acid cofactor (1996), EMBO J., 15, 1778-1783.
[Diouri 1995] Diouri, M.; Geoghegan, K.F.; Weber, J.M. The adenovirus protease is activated by a virus-coded disulphide-linked peptide (1995), Protein Pept. Lett., 2, 363-370.
[Webster 1993b] Webster, A.; Hay, R.T.; Kemp, G. Characterization of three components of human adenovirus proteinase activity in vitro (1993), Cell, 72, 97-104.
[Mangel 1996] Mangel, W.F.; Toledo, D.L.; Brown, M.T.; Martin, J.H.; McGrath, W.J. Cleavage efficiency by adenovirus protease is site-dependent (1996), J. Biol. Chem., 271, 536-543.
[Diouri 1996] Diouri, M.; Keyvani-Amineh, H.; Geoghegan, K.F.; Weber, J.M. Activation of the adenovirus protease requires sequence elements from both ends of the activating peptide (1996), J. Biol. Chem., 271, 32511-32514.
[Cabrita 1997] Cabrita, G.; Iqbal, M.; Reddy, H.; Kemps, G. Protease of adenovirus type 2: partial characterization (1997), J. Biol. Chem., 272, 5635-5639.
[Bhatti 1979a] Bhatti, A.R.; Weber, J. Protease of adenovirus type 2. Subcellular localization (1979), Virology, 96, 478-485.
[Bhatti 1979b] Bhatti, A.R.; Weber, J. Activation of adenovirus-coded protease and processing of preterminal protein (1979), J. Biol. Chem., 254, 12265-12268.
[Webster 1994] Webster, A.; Leith, I.R.; Hay, R.T. The protease of adenovirus serotype 2 requires cysteine residues for both activation and catalysis (1994), J. Virol., 68, 7292-7300.
[Grierson 1994] Grierson, A.W.; Nicholson, R.; Talbot, P.; Webster, A.; Kemp, G. Viral DNA and a viral peptide can act as cofactors of adenovirus virion proteinase activity (1994), J. Gen. Virol., 75, 2761-2764.
[Mangel 1993] Mangel, W.F.; McGrath, W.J.; Toledo, D.L.; Anderson, C.W. Isolation and properties of adenovirus type 2 proteinase (1993), Nature, 361, 274-275.
[Tihanyi 1993] Tihanyi, K.; Bourbonniere, M.; Houde, A.; Rancourt, C.; Weber, J.M. Isolation and properties of adenovirus type 2 proteinase (1993), J. Biol. Chem., 268, 1780-1785.
[McGrath 1996] McGrath, W.J.; Abola, A.P.; Toledo, D.L.; Brown, M.T.; Mangel, W.F. Characterization of human adenovirus proteinase activity in disrupted virus particles (1996), Virology, 217, 131-138.
[Baniecki 2002] Baniecki, M.L.; McGrath, W.J.; Dauter, Z.; Mangel, W.F. Adenovirus proteinase: crystallization and preliminary X-ray diffraction studies to atomic resolution (2002), Acta Crystallogr. Sect. D, 58, 1462-1464.
[Baniecki 2001] Baniecki, M.L.; McGrath, W.J.; McWhirter, S.M.; Li, C.; Toledo, D.L.; Pellicena, P.; Barnard, D.L.; Thorn, K.S.; Mangel, W.F. Interaction of the human adenovirus proteinase with its 11-amino acid cofactor pVIc (2001), Biochemistry, 40, 12349-12356.
[McGrath 2001] McGrath, W.J.; Baniecki, M.L.; Li, C.; McWhirter, S.M.; Brown, M.T.; Toledo, D.L.; Mangel, W.F. Human adenovirus proteinase: DNA binding and stimulation of proteinase activity by DNA (2001), Biochemistry, 40, 13237-13245.
[McGrath 2003] McGrath, W.J.; Ding, J.; Didwania, A.; Sweet, R.M.; Mangel, W.F. Crystallographic structure at 1.6-A resolution of the human adenovirus proteinase in a covalent complex with its 11-amino-acid peptide cofactor: insights on a new fold (2003), Biochim. Biophys. Acta, 1648, 1-11.
[Cao 2003] Cao, W.; Baniecki, M.L.; McGrath, W.J.; Bao, C.; Deming, C.B.; Rade, J.J.; Lowenstein, C.J.; Mangel, W.F. Nitric oxide inhibits the adenovirus proteinase in vitro and viral infectivity in vivo (2003), FASEB J., 17, 2345-2346.
[Balakirev 2002] Balakirev, M.Y.; Jaquinod, M.; Haas, A.L.; Chroboczek, J. Deubiquitinating function of adenovirus proteinase (2002), J. Virol., 76, 6323-6331.
[McGrath 2002] McGrath, W.J.; Aherne, K.S.; Mangel, W.F. In the virion, the 11-amino-acid peptide cofactor pVIc is covalently linked to the adenovirus proteinase (2002), Virology, 296, 234-240.
[Bajpayee 2005] Bajpayee, N.S.; McGrath, W.J.; Mangel, W.F. Interaction of the adenovirus proteinase with protein cofactors with high negative charge densities (2005), Biochemistry, 44, 8721-8729.
[Honkavuori 2004] Honkavuori, K.S.; Pollard, B.D.; Rodriguez, M.S.; Hay, R.T.; Kemp, G.D. Dual role of the adenovirus pVI C terminus as a nuclear localization signal and activator of the viral protease (2004), J. Gen. Virol., 85, 3367-3376.
[Grosche 2015] Grosche, P.; Sirockin, F.; Mac Sweeney, A.; Ramage, P.; Erbel, P.; Melkko, S.; Bernardi, A.; Hughes, N.; Ellis, D.; Combrink, K.D.; Jarousse, N.; Altmann, E. Structure-based design and optimization of potent inhibitors of the adenoviral protease (2015), Bioorg. Med. Chem. Lett., 25, 438-443.
[Graziano 2013a] Graziano, V.; McGrath, W.J.; Suomalainen, M.; Greber, U.F.; Freimuth, P.; Blainey, P.C.; Luo, G.; Xie, X.S.; Mangel, W.F. Regulation of a viral proteinase by a peptide and DNA in one-dimensional space: I. binding to DNA and to hexon of the precursor to protein VI, pVI, of human adenovirus (2013), J. Biol. Chem., 288, 2059-2067.
[Graziano 2013b] Graziano, V.; Luo, G.; Blainey, P.C.; Perez-Berna, A.J.; McGrath, W.J.; Flint, S.J.; San Martin, C.; Xie, X.S.; Mangel, W.F. Regulation of a viral proteinase by a peptide and DNA in one-dimensional space: II. adenovirus proteinase is activated in an unusual one-dimensional biochemical reaction (2013), J. Biol. Chem., 288, 2068-2080.
[Baniecki 2013] Baniecki, M.L.; McGrath, W.J.; Mangel, W.F. Regulation of a viral proteinase by a peptide and DNA in one-dimensional space: III. Atomic resolution structure of the nascent form of the adenovirus proteinase (2013), J. Biol. Chem., 288, 2081-2091.
[Blainey 2013] Blainey, P.C.; Graziano, V.; Perez-Berna, A.J.; McGrath, W.J.; Flint, S.J.; San Martin, C.; Xie, X.S.; Mangel, W.F. Regulation of a viral proteinase by a peptide and DNA in one-dimensional space: IV. Viral proteinase slides along DNA to locate and process its substrates (2013), J. Biol. Chem., 288, 2092-2102.